# The Inward Rectifier K+ Channel (IRK-C) Family (TC 1.A.2)

Transporter Classification Database family. Class 1: Channels/Pores; subclass 1.A: α-Type Channels. Superfamily: VIC Superfamily.

IRK or GIRK channels possess the ''minimal channel-forming structure'' with only a P domain, characteristic of the channel proteins of the VIC family (TC #1.A.1), and two flanking transmembrane spanners. They may exist in the membrane as homo- or heterooligomers. They have a greater tendency to let K flow into the cell than out. Voltage-dependence may be regulated by external K+ , by internal Mg2+ , by internal ATP and/or by G-proteins. The P domains of IRK channels exhibit limited sequence similarity to those of the VIC family. Inward rectifiers play a role in setting cellular membrane potentials, and closing of these channels upon depolarization permits the occurrence of long duration action potentials with a plateau phase. Inward rectifiers lack the intrinsic voltage sensing helices found in many VIC family channels. In a few cases, those of Kir1.1a, Kir6.1 and Kir6.2, for example, direct interaction with a member of the ABC superfamily has been proposed to confer unique functional and regulatory properties to the heteromeric complex, including sensitivity to ATP. These ATP-sensitive channels are found in many body tissues. They render channel activity responsive to the cytoplasmic ATP/ADP ratio (increased ATP/ADP closes the channel). The human SUR1 and SUR2 sulfonylurea receptors (spQ09428 and Q15527, respectively) are the ABC proteins that regulate both the Kir6.1 and Kir6.2 channels in response to ATP, and CFTR (TC #3.A.1.208.4) may regulate Kir1.1a. There are 15 Kir (inward rectifying) channels in humans, and most are in TCDB. Most of them are found in TCDB in family 1.A.2. Twenty eight members of the kiwifruit K+ channel Shaker family have been identified, and their responses to low-K+ stress have been analyzed (Zi et al. 2024).

Mutations in SUR1 are the cause of familial persistent hyperinsulinemic hypoglycemia in infancy (PHHI), an autosomal recessive disorder characterized by unregulated insulin secretion in the pancreas. SUR1 has two nucleotide binding domains, NBD1 (binds ATP) and NBD2 (binds Mg-ADP). Both NBDs mediate nucleotide regulation of pore activity. Kir6.2, unlike many other Kir channels, cannot form plasma membrane functional channels when expressed without SUR1. This is due to a trafficking signal in SUR1 (Partridge et al., 2001). Epsilon toxin from Clostridium perfringens causes inhibition of potassium inward rectifier (Kir) channels, possibly by an indirect mechanism, in oligodendrocytes (Bossu et al. 2020).

The crystal structure (Kuo et al., 2003) and function (Enkvetchakul et al., 2004) of bacterial members of the IRK-C family have been determined. KirBac1.1, from Burkholderia pseudomallei, is 333 aas long with two N-terminal TMSs flanking a P-loop (residues 1-150), and the C-terminal half of the protein is hydrophilic. It transports monovalent cations with the selectivity: K ~ Rb ~ Cs >> Li ~ Na ~ NMGM (protonated N-methyl-D-glucamine). Activity is inhibited by Ba2* , Ca2+ and low pH (Enkvetchakul et al., 2004).

Kir3 channels control heart rate and neuronal excitability through GTP-binding (G) proteins and phosphoinositide signaling pathways (Doupnik 2008). These channels were the first characterized effectors of the betagamma subunits of G proteins. The crystal structure of a chimera between the cytosolic domain of a mammalian Kir3.1 and the transmembrane region of a prokaryotic KirBac1.3 (Kir3.1 chimera) provided structural insight. This channel has been functionally reconstituted in planar lipid bilayers (Leal-Pinto et al. 2010). The chimera behaved like a Kir channel, displaying a requirement for PIP(2) and Mg2+-dependent inward rectification. The channel was blocked by external tertiapin Q. The three-dimensional reconstruction of the chimera by single particle electron microscopy revealed a structure consistent with the crystal structure. Channel activity could be stimulated by ethanol and activated G proteins but the presence of both activated G-alpha and G-betagamma subunits was required for gating.

GIRK (Kir3) channels are members of the large family of inwardly rectifying potassium channels (Kir1-Kir7). GIRK channels, like all other Kir channels, possess an extrinsic mechanism of inward rectification involving intracellular Mg2+ and polyamines that occlude the conduction pathway at membrane potentials positive to EK. More than 20 high-resolution atomic structures containing GIRK channel cytoplasmic domains and transmembrane domains have been solved. These structures have provided valuable insight into the structural determinants of many of the properties common to all inward rectifiers, such as permeation and rectification, as well as revealing the structural bases for GIRK channel gating (Glaaser and Slesinger 2015).

GIRK channels are abundantly expressed in the heart and require that phosphatidylinositol bisphosphate (PIP2) is present so that intracellular channel-gating regulators such as Gbetagamma (Gβγ)and Na+ ions maintain the channel-open state. Li et al. 2019 determined how each regulator uses the channel domain movements to control gate transitions. Na+ controls the cytosolic gate of the channel through an anti-clockwise rotation, whereas Gbetagamma stabilizes the transmembrane gate in the open state through a rocking movement of the cytosolic domain. Both effects altered the way by which the channel interacts with PIP2 and thereby stabilized the open states of the respective gates (Li et al. 2019).

Inwardly rectifying potassium (Kir) channels play a key role in maintaining the resting membrane potential and supporting potassium homeostasis. There are many variants of Kir channels, which are usually tetramers in which the main subunit has two trans-membrane helices attached to two N- and C-terminal cytoplasmic tails with a pore-forming loop in between that contains the selectivity filter. These channels have domains that are strongly modulated by molecules present in nutrients found in different diets, such as phosphoinositols, polyamines and Mg2+ (Ferreira et al. 2023).

The generalized transport reaction catalyzed by IRK-C family proteins is:

K+ (out) K+ (in)